AmpDh2 AmpDh2 (changed from conserved hypothetical protein) (ampDh2, PA5485)

Organism: Pseudomonas aeruginosa PAO1
Location: Cytoplasmic
General function: peptidoglycan catabolic process, regulation of beta-lactamase activity
Specific function: N-acetylmuramoyl-L-alanine amidase activity